Other reactions (part 15 of 36)

ModelSEED model template for mycobacteria. Each reaction is followed by the functional roles that bring it into a model.

0.000129 lipopolysaccharide (Ecoli) + 0.000505 Peptidoglycan polymer (n subunits) <=> 0.000505 Peptidoglycan polymer (n-1 subunits) + Gram negative cell wall (rxn11922; gapfilling)
1.25e-05 tcam + 0.000168 Peptidoglycan polymer (n subunits) + 1.99e-05 glycerol teichoic acid (n=45), linked, unsubstituted + 1.44e-05 glycerol teichoic acid (n=45), linked, D-ala substituted + 1.07e-05 glycerol teichoic acid (n=45), linked, glucose substituted + 0.167 Lipoteichoic acid content <=> 0.000213 Peptidoglycan polymer (n-1 subunits) + Gram positive cell wall (rxn11923; gapfilling)
H2O + Pyrroloquinoline-quinone + Betaine aldehyde <=> H+ + BET + PQQH2 (rxn11931; gapfilling)
FAD + Glycolate <=> Glyoxalate + FADH2 (rxn11933; gapfilling)
Pyrroloquinoline-quinone + Choline <=> Betaine aldehyde + PQQH2 (rxn11935; gapfilling)
2-Oxoglutarate + D-Lysine <=> L-Glutamate + 2-Oxo-6-aminocaproate (rxn11943; conditional)
O2 + 2 PQQH2 <=> 2 H2O + 2 Pyrroloquinoline-quinone (rxn11945; gapfilling)
UDP + H+ + beta-L-Arabinose 1-phosphate <=> Phosphate + UDP-L-arabinose (rxn11974; gapfilling)
UDP-glucose + Indoleacetate <=> UDP + Indole-3-acetyl-beta-1-D-glucoside (rxn11976; gapfilling)
Acetyl-CoA + Histone-L-lysine <=> CoA + H+ + Acetylhistone (rxn11984; conditional)
6-Hydroxyhexan-6-olide <=> H+ + 6-Oxohexanoate (rxn12004; gapfilling)
2 RSH + ROOH <=> H2O + Alcohol + R-S-S-R (rxn12013; conditional)
  requires: peroxiredoxin (EC 1.11.1.15)
Geranyldiphosphate <=> PPi + Car-3-ene (rxn12057; gapfilling)
2 S-Adenosyl-L-methionine + XAN <=> 2 S-Adenosyl-homocysteine + 2 H+ + Theophylline (rxn12060; gapfilling)
NADPH + 2 H+ + gamma-Coniceine <=> NADP + Coniine (rxn12153; conditional)
GSH + R-CN <=> HCN + R-S-Glutathione (rxn12154; conditional)
D-Glucose + Phosphoramidate <=> NH3 + Glucose-1-phosphate (rxn12157; conditional)
ADP + H+ + Glucose-1-phosphate <=> Phosphate + ADPglucose (rxn12158; conditional)
O2 + Arachidonate <=> H2O + LTA4 (rxn12169; conditional)
  requires: arachidonate 5-lipoxygenase (EC 1.13.11.34)
H2O + D-fructose-1-phosphate <=> Phosphate + D-Fructose (rxn12188; conditional)
2-Isopropylmalate <=> 3-Isopropylmalate (rxn12193; gapfilling)
L-Malate + Q <=> Oxaloacetate + QH2 (rxn12196; gapfilling)
D-Glucose + Pyrroloquinoline-quinone <=> Gluconolactone + PQQH2 (rxn12200; gapfilling)
FADH2 + Q <=> FAD + QH2 (rxn12212; gapfilling)
NADH + L-Serine + H+ + Tetrahydropteroyltri-L-glutamate <=> H2O + NAD + Glycine + 5-Methyltetrahydropteroyltri-L-glutamate (rxn12215; gapfilling)
2 ATP + 2 L-Glutamate + Tetrahydrofolate <=> 2 ADP + 2 Phosphate + 2 H+ + Tetrahydropteroyltri-L-glutamate (rxn12216; gapfilling)
Formaldehyde + Tetrahydrofolate <=> H2O + 5-10-Methylenetetrahydrofolate (rxn12217; gapfilling)
2 O2 + 2 H+ + CoproporphyrinogenIII <=> 2 CO2 + 2 H2O2 + ProtoporphyrinogenIX (rxn12220; gapfilling)
H2O + propane amide <=> NH3 + Propionate (rxn12230; gapfilling)
O2 + 1-Octanal + FMNH2 <=> H2O + FMN + H+ + octanoate (rxn12232; gapfilling)
H2O + NAD + 1-Octanal <=> NADH + 2 H+ + octanoate (rxn12234; gapfilling)
H2O + benzylacetate <=> Acetate + H+ + Phenylcarbinol (rxn12237; gapfilling)
NAD + 4-Hydroxy-benzylalcohol <=> NADH + H+ + p-Hydroxybenzaldehyde (rxn12239; gapfilling)
FAD + Pimeloyl-CoA <=> FADH2 + 6-Carboxyhex-2-enoyl-CoA (rxn12249; gapfilling)
ATP + CoA + Glutarate <=> PPi + AMP + Glutaryl-CoA (rxn12263; gapfilling)
FAD + Glutaryl-CoA <=> FADH2 + Glutaconyl-1-CoA (rxn12264; gapfilling)
ATP + CoA + Valerate <=> PPi + AMP + Pentanoyl-CoA (rxn12287; gapfilling)
ATP + CoA + Hexanoate <=> PPi + AMP + Hexanoyl-CoA (rxn12288; gapfilling)
FAD + D-Lactate <=> Pyruvate + FADH2 (rxn12293; gapfilling)
L-Lactate + Q <=> Pyruvate + QH2 (rxn12294; gapfilling)
H+ + Nitrate + QH2 <=> H2O + Nitrite + Q (rxn12296; conditional)
NAD + Saligenin <=> NADH + H+ + Salicylaldehyde (rxn12298; gapfilling)
Q + tricarballylate <=> cis-Aconitate + QH2 (rxn12302; gapfilling)
UDP-glucose + beta-D-Glucose 6-phosphate <=> UDP + H+ + Trehalose 6-phosphate (rxn12303; gapfilling)
NADPH + H+ + Palmitoyl-CoA <=> NADP + CoA + Hexadecanal (rxn12352; gapfilling)
H+ + Nitrate + Ubiquinol-8 <=> H2O + Nitrite + Ubiquinone-8 (rxn12498; gapfilling)
S-Adenosyl-L-methionine + L-Glutamine <=> S-Adenosyl-homocysteine + H+ + N5-Methyl-L-glutamine (rxn12661; gapfilling)
H2O + ATP + L-Glutamine + L-Glutamyl-tRNA-Glu <=> ADP + Phosphate + L-Glutamate + H+ + Gln-tRNA(Gln) (rxn12662; gapfilling)
Pyruvate + L-Arginine <=> L-Alanine + 2-Oxoarginine (rxn12670; gapfilling)
mucolactone <=> H+ + 3-oxoadipate-enol-lactone (rxn12679; gapfilling)
4-oxalcitromalate <=> Pyruvate + Oxaloacetate (rxn12707; gapfilling)
H2O + 4-Carboxy-2-hydroxyhexa-2,4-dienedioate <=> 4-oxalcitromalate (rxn12708; gapfilling)
H2O + FAD + Dimethylglycine <=> Formaldehyde + Sarcosine + FADH2 (rxn12739; gapfilling)
2-Oxoglutarate + Cadaverine <=> H2O + L-Glutamate + Piperideine (rxn12741; gapfilling)
2 H2O + NAD + Piperideine <=> NADH + 2 H+ + 5-Aminopentanoate (rxn12742; gapfilling)
2-Oxoglutarate + D-Lysine <=> D-Glutamate + 2-Oxo-6-aminocaproate (rxn12743; gapfilling)
Pyruvate + D-Lysine <=> D-Alanine + 2-Oxo-6-aminocaproate (rxn12744; gapfilling)
0.5 O2 + Niacin <=> 6-Hydroxynicotinate (rxn12747; gapfilling)
(3S)-3-Hydroxyadipyl-CoA <=> 3-Oxoadipyl-CoA + H2 (rxn12773; gapfilling)
NAD + CoA + 2-Oxobutyrate <=> NADH + CO2 + Propionyl-CoA (rxn12777; gapfilling)
PPi + AICAR <=> PRPP + C04051 (rxn12778; gapfilling)
3 H2O + 3 NADP + MTTL <=> 3 NADPH + 4 H+ + methanesulfonate (rxn12780; gapfilling)
H2O + ATP + 2 NAD + H2S + Dethiobiotin <=> 2 NADH + PPi + AMP + 2 H+ + BIOT (rxn12868; gapfilling)
2 H2O + 2 ATP + CO2 + L-Glutamine <=> 2 ADP + Phosphate + L-Glutamate + 3 H+ + Carbamoylphosphate (rxn12881; gapfilling)
H2O + ATP + CO2 + Urea <=> ADP + Phosphate + 2 H+ + Allophanate (rxn12897; gapfilling)
NADPH + O2 + H+ + Episterol <=> 2 H2O + NADP + 5,7,24(28)-Ergostatrienol (rxn12918; gapfilling)
NADPH + O2 + H+ + 5,7,24(28)-Ergostatrienol <=> 2 H2O + NADP + 5,7,22,24(28)-Ergostatetraenol (rxn12919; gapfilling)
CoA + Decanoyl-ACP <=> Decanoyl-CoA + ACP (rxn12931; gapfilling)
CoA + Dodecanoyl-ACP <=> Lauroyl-CoA + ACP (rxn12933; gapfilling)
H2O + (R)-S-Lactoylglutathione <=> GSH + H+ + Lactate (rxn12983; gapfilling)
ATP + beta-D-Glucose <=> ADP + H+ + D-glucose-6-phosphate (rxn12995; gapfilling)
NAD + 2-Isopropylmalate <=> NADH + CO2 + 4MOP (rxn13022; gapfilling)
NADH + H+ + alpha-D-Glutamyl phosphate <=> NAD + Phosphate + L-Glutamate5-semialdehyde (rxn13071; gapfilling)
NADPH + H+ + alpha-D-Glutamyl phosphate <=> NADP + Phosphate + L-Glutamate5-semialdehyde (rxn13072; gapfilling)
S-Adenosyl-L-methionine + Putrescine <=> CO2 + 5-Methylthioadenosine + Spermidine (rxn13085; gapfilling)
3 H2O + GTP <=> 3 Phosphate + 2 H+ + Guanosine (rxn13139; gapfilling)
3 H2O + dGTP <=> 3 Phosphate + 2 H+ + Deoxyguanosine (rxn13140; gapfilling)
H2O + NAD + L-Threonine <=> NADH + Acetate + Glycine + 2 H+ (rxn13143; gapfilling)
H2O + Pyruvate + H+ + Glyceraldehyde3-phosphate <=> Phosphate + CO2 + 1-Deoxy-D-xylulose (rxn13147; gapfilling)
2 H2O + 2 H+ + 3 Malonyl-CoA <=> 2 O2 + 2 CoA + 2 CO2 + Pimeloyl-CoA (rxn13149; gapfilling)
2 H2O + ATP + 10-Formyltetrahydrofolate <=> O2 + ADP + Phosphate + H+ + 5-Methyltetrahydrofolate (rxn13150; gapfilling)
H2O + 3-Hydroxykynurenine <=> L-Alanine + H+ + 3-Hydroxyanthranilate (rxn13182; gapfilling)
S-Adenosyl-L-methionine + 3-Isopropylmalate <=> S-Adenosyl-homocysteine + 3-isopropylmalate-methyl-ester (rxn13200; gapfilling)
H+ + 3-Methyl-2-oxobutanoate <=> CO2 + 2-methylpropanal (rxn13203; gapfilling)
H+ + 4MOP <=> CO2 + 3-Methylbutanal (rxn13209; gapfilling)
2 Acetaldehyde <=> ACTN (rxn13211; gapfilling)
H2O + Isoamyl acetate <=> Acetate + H+ + Isoamyl alcohol (rxn13215; gapfilling)
H2O + isobutyl acetate <=> Acetate + H+ + Isobutyl alcohol (rxn13216; gapfilling)
NADH + H+ + 2-Methylbutanal <=> NAD + 2-methyl-1-butanol (rxn13222; gapfilling)
NADPH + H+ + 2-Methylbutanal <=> NADP + 2-methyl-1-butanol (rxn13223; gapfilling)
NADH + H+ + 2-methylpropanal <=> NAD + Isobutyl alcohol (rxn13224; gapfilling)
NADPH + H+ + 2-methylpropanal <=> NADP + Isobutyl alcohol (rxn13225; gapfilling)
NADPH + H+ + alpha-Tolualdehyde <=> NADP + 2-phenylethanol (rxn13226; gapfilling)
NADH + O2 + H+ + 5,7,24(28)-Ergostatrienol <=> 2 H2O + NAD + 5,7,22,24(28)-Ergostatetraenol (rxn13234; gapfilling)
NADPH + H+ + 2 N-Formyl-L-tyrosine <=> NADP + N,N-bisformyl-dityrosine (rxn13363; gapfilling)
Acetyl-CoA + Isoamyl alcohol <=> CoA + Isoamyl acetate (rxn13368; gapfilling)
Acetyl-CoA + 2-methyl-1-butanol <=> CoA + 2-methylbutyl acetate (rxn13369; gapfilling)
Acetyl-CoA + Isobutyl alcohol <=> CoA + isobutyl acetate (rxn13370; gapfilling)
Acetyl-CoA + 2-phenylethanol <=> CoA + Phenethyl acetate (rxn13371; gapfilling)
Pyruvate + H+ + Acetaldehyde <=> CO2 + ACTN (rxn13394; gapfilling)
L-Tyrosine + 10-Formyltetrahydrofolate <=> H+ + Tetrahydrofolate + N-Formyl-L-tyrosine (rxn13410; gapfilling)
2 H2O + UTP <=> 2 Phosphate + 2 H+ + UMP (rxn13414; gapfilling)
NAD + 3-Hydroxy-2-methyl-butyryl-CoA <=> NADH + 2 H+ + 2-Methylacetoacetyl-CoA (rxn13419; gapfilling)
H2O + H+ + Crotonyl-CoA <=> 3-Hydroxybutyryl-CoA (rxn13420; gapfilling)
NAD + 3-Hydroxybutyryl-CoA <=> NADH + 2 H+ + Acetoacetyl-CoA (rxn13421; gapfilling)
NAD + 3-Hydroxyisobutyrate <=> NADH + H+ + R-Methylmalonate-semialdehyde (rxn13422; gapfilling)
CO2 + Hexacosanoyl-CoA <=> H+ + carboxy hexacosanoyl-CoA (rxn13423; gapfilling)
H2O + Methyl-isoaconitate <=> Methylisocitrate (rxn13424; gapfilling)
H+ + 1-hexadecanoyl-sn-glycerol 3-phosphate + 10methyl stearyoyl-ACP <=> ACP + 1-2-sn-glycerol-3-phosphate-C16-C19 (rxn13425; gapfilling)
H+ + 1-Acyl-sn-glycerol 3-phosphate (branched C19:0) + 10methyl stearyoyl-ACP <=> ACP + 1-2-sn-glycerol-3-phosphate-C19-C19 (rxn13426; gapfilling)
Acetyl-CoA + H+ + Butyrate <=> Acetate + Butyrate-Coa (rxn13427; gapfilling)
NAD + Butyrate-Coa <=> NADH + 2 H+ + Crotonyl-CoA (rxn13429; gapfilling)
H2O + cdp diacylglycerol (C16:0, C19:0) <=> CMP + H+ + 1-2-sn-glycerol-3-phosphate-C16-C19 (rxn13430; gapfilling)
H2O + cdp diacylglycerol (C19:0, C19:0) <=> CMP + H+ + 1-2-sn-glycerol-3-phosphate-C19-C19 (rxn13431; gapfilling)
NADPH + H+ + Malonyl-acyl-carrierprotein- + docosanoyl-ACP <=> H2O + NADP + CO2 + ACP + cis-21-tetracosanoyl-ACP (rxn13432; gapfilling)
NADPH + H+ + Malonyl-acyl-carrierprotein- + eicosanoyl-ACP <=> H2O + NADP + CO2 + ACP + cis-19-docosanoyl-ACP (rxn13433; gapfilling)
NADPH + H+ + Malonyl-acyl-carrierprotein- + cis-21-C38oyl-ACP <=> H2O + NADP + CO2 + ACP + cis-21-cis-37--C38oyl-ACP (rxn13434; gapfilling)
NADPH + H+ + Malonyl-acyl-carrierprotein- + cis-19-C40oyl-ACP <=> H2O + NADP + CO2 + ACP + cis-19-cis-39-C42oyl-ACP (rxn13435; gapfilling)
NADPH + H+ + Malonyl-acyl-carrierprotein- + cis-19-C42oyl-ACP <=> H2O + NADP + CO2 + ACP + cis-19-cis-41-C44oyl-ACP (rxn13436; gapfilling)
NADPH + H+ + Malonyl-acyl-carrierprotein- + cis-C38oyl-ACP <=> H2O + NADP + CO2 + ACP + cis-19-cis-37-C38oyl-ACP (rxn13437; gapfilling)
L-Inositol + CDP-1,2-dihexadecanoylglycerol <=> CMP + H+ + phosphatidyl-1D-myo-inositol-C160 (rxn13438; gapfilling)
2 S-Adenosyl-L-methionine + cis-21-cis-37--C52oyl-ACP <=> 2 S-Adenosyl-homocysteine + 2 H+ + alpha-meroacyl-1-ACP-2-cyclopropane-rings (rxn13441; gapfilling)
S-Adenosyl-L-methionine + cis-21-cis-37--C52oyl-ACP <=> S-Adenosyl-homocysteine + H+ + alpha-meroacyl-3-ACP-2-cyclopropane-rings (rxn13442; gapfilling)
S-Adenosyl-L-methionine + keto-meroacid-3-ACP <=> S-Adenosyl-homocysteine + H+ + cis-cyclopropane-keto-meroacid-1-ACP (rxn13443; gapfilling)
S-Adenosyl-L-methionine + cis-37-C58oyl-ACP <=> S-Adenosyl-homocysteine + H+ + cis-cyclopropane-methoxy-meroacid-1-ACP (rxn13444; gapfilling)
S-Adenosyl-L-methionine + 19-keto-cis-39-C59oyl-ACP <=> S-Adenosyl-homocysteine + H+ + trans-cyclopropane-keto-meroacid-1-ACP (rxn13445; gapfilling)
S-Adenosyl-L-methionine + cis-37-C60oyl-ACP <=> S-Adenosyl-homocysteine + H+ + trans-cyclopropane-methoxy-meroacid-1-ACP (rxn13446; gapfilling)
CTP + 1-2-sn-glycerol-3-phosphate-C16-C19 <=> PPi + cdp diacylglycerol (C16:0, C19:0) (rxn13447; gapfilling)
CTP + 1-2-sn-glycerol-3-phosphate-C19-C19 <=> PPi + cdp diacylglycerol (C19:0, C19:0) (rxn13448; gapfilling)
H2O + H+ + Tiglyl-CoA <=> 3-Hydroxy-2-methyl-butyryl-CoA (rxn13450; gapfilling)
NADH + NADPH + 2 H+ + Malonyl-acyl-carrierprotein- + eicosanoyl-ACP <=> H2O + NAD + NADP + CO2 + ACP + docosanoyl-ACP (rxn13451; gapfilling)
9 NADH + 9 NADPH + 18 H+ + 9 Malonyl-acyl-carrierprotein- + cis-19-docosanoyl-ACP <=> 9 H2O + 9 NAD + 9 NADP + 9 CO2 + 9 ACP + cis-19-C40oyl-ACP (rxn13452; gapfilling)
10 NADH + 10 NADPH + 20 H+ + 10 Malonyl-acyl-carrierprotein- + cis-19-docosanoyl-ACP <=> 10 H2O + 10 NAD + 10 NADP + 10 CO2 + 10 ACP + cis-19-C42oyl-ACP (rxn13453; gapfilling)
8 NADH + 8 NADPH + 16 H+ + 8 Malonyl-acyl-carrierprotein- + cis-19-docosanoyl-ACP <=> 8 H2O + 8 NAD + 8 NADP + 8 CO2 + 8 ACP + cis-C38oyl-ACP (rxn13454; gapfilling)
7 NADH + 7 NADPH + 14 H+ + 7 Malonyl-acyl-carrierprotein- + cis-21-tetracosanoyl-ACP <=> 7 H2O + 7 NAD + 7 NADP + 7 CO2 + 7 ACP + cis-21-C38oyl-ACP (rxn13455; gapfilling)
7 NADH + 7 NADPH + 14 H+ + 7 Malonyl-acyl-carrierprotein- + cis-19-cis-39-C42oyl-ACP <=> 7 H2O + 7 NAD + 7 NADP + 7 CO2 + 7 ACP + cis-19-cis-39-C56oyl-ACP (rxn13456; gapfilling)
6 NADH + 6 NADPH + 12 H+ + 6 Malonyl-acyl-carrierprotein- + cis-19-cis-41-C44oyl-ACP <=> 6 H2O + 6 NAD + 6 NADP + 6 CO2 + 6 ACP + cis-19-cis-41-C56oyl-ACP (rxn13457; gapfilling)
8 NADH + 8 NADPH + 16 H+ + 8 Malonyl-acyl-carrierprotein- + cis-19-cis-37-C38oyl-ACP <=> 8 H2O + 8 NAD + 8 NADP + 8 CO2 + 8 ACP + cis-19-cis-37-C56oyl-ACP (rxn13458; gapfilling)
6 NADH + 6 NADPH + 12 H+ + 6 Malonyl-acyl-carrierprotein- + cis-21-cis-37--C38oyl-ACP <=> 6 H2O + 6 NAD + 6 NADP + 6 CO2 + 6 ACP + cis-21-cis-37--C52oyl-ACP (rxn13459; gapfilling)
8 NADH + 8 NADPH + 16 H+ + 8 Malonyl-acyl-carrierprotein- + cis-19-cis-39-C42oyl-ACP <=> 8 H2O + 8 NAD + 8 NADP + 8 CO2 + 8 ACP + cis-19-cis-39-C58oyl-ACP (rxn13460; gapfilling)
9 NADH + 9 NADPH + 18 H+ + 9 Malonyl-acyl-carrierprotein- + cis-19-cis-37-C38oyl-ACP <=> 9 H2O + 9 NAD + 9 NADP + 9 CO2 + 9 ACP + cis-19-cis-37-C58oyl-ACP (rxn13461; gapfilling)
AMP + 2 H+ + alpha-meroacyl-1-ACP-2-cyclopropane-rings <=> ACP + alpha-meroacyl-1-AMP (rxn13462; gapfilling)
AMP + 2 H+ + cis-39-C58oyl-ACP <=> ACP + cis-39-C58oyl-AMP (rxn13463; gapfilling)
AMP + 2 H+ + alpha-meroacyl-3-ACP-2-cyclopropane-rings <=> ACP + alpha-meroacyl-3-AMP (rxn13464; gapfilling)
AMP + 2 H+ + cis-cyclopropane-methoxy-meroacid-1-ACP <=> ACP + cis-cyclopropane-methoxy-meroacid-1-AMP (rxn13465; gapfilling)
AMP + 2 H+ + trans-cyclopropane-methoxy-meroacid-1-ACP <=> ACP + trans-cyclopropane-methoxy-meroacid-1-AMP (rxn13466; gapfilling)
AMP + 2 H+ + keto-meroacid-3-ACP <=> ACP + keto-meroacid-3-AMP (rxn13467; gapfilling)
AMP + 2 H+ + cis-cyclopropane-keto-meroacid-1-ACP <=> ACP + cis-cyclopropane-keto-meroacid-1-AMP (rxn13468; gapfilling)
AMP + 2 H+ + trans-cyclopropane-keto-meroacid-1-ACP <=> ACP + trans-cyclopropane-keto-meroacid-1-AMP (rxn13469; gapfilling)
AMP + 2 H+ + keto-meroacid-2-ACP <=> ACP + keto-meroacid-2-AMP (rxn13470; gapfilling)
AMP + 2 H+ + methoxy-meroacyl-ACP-2 <=> ACP + methoxy-meroacyl-AMP-2 (rxn13471; gapfilling)
S-Adenosyl-L-methionine + 19-keto-cis-41-C57oyl-ACP <=> S-Adenosyl-homocysteine + H+ + keto-meroacid-2-ACP (rxn13479; gapfilling)
S-Adenosyl-L-methionine + cis-41-C58oyl-ACP <=> S-Adenosyl-homocysteine + H+ + methoxy-meroacyl-ACP-2 (rxn13480; gapfilling)
H2O + S-Adenosyl-L-methionine + cis-19-cis-39-C56oyl-ACP <=> S-Adenosyl-homocysteine + H+ + cis-39-C57oyl-ACP (rxn13481; gapfilling)
H2O + S-Adenosyl-L-methionine + cis-19-cis-41-C56oyl-ACP <=> S-Adenosyl-homocysteine + H+ + cis-41-C57oyl-ACP (rxn13482; gapfilling)
NAD + cis-39-C57oyl-ACP <=> NADH + H+ + keto-meroacid-3-ACP (rxn13483; gapfilling)
NAD + cis-41-C57oyl-ACP <=> NADH + H+ + 19-keto-cis-41-C57oyl-ACP (rxn13484; gapfilling)
H2O + S-Adenosyl-L-methionine + cis-19-cis-39-C58oyl-ACP <=> S-Adenosyl-homocysteine + H+ + cis-39-C59oyl-ACP (rxn13485; gapfilling)
NAD + cis-39-C59oyl-ACP <=> NADH + H+ + 19-keto-cis-39-C59oyl-ACP (rxn13486; gapfilling)
ATP + 2 NADP + 3 O2 + 2 L-Lysine + L-Serine + SALC + (R)-3-Hydroxybutanoate + Octanoyl-CoA <=> 5 H2O + 2 NADPH + ADP + Phosphate + CoA + CO2 + 4 H+ + carboxymycobactin-T--R8-carbon--final-carbon-is-carboxyl-group (rxn13487; gapfilling)
Methyl-Citrate <=> H2O + Methyl-isoaconitate (rxn13488; gapfilling)
H2O + Oxaloacetate + Propionyl-CoA <=> CoA + H+ + Methyl-Citrate (rxn13489; gapfilling)
H2O + S-Adenosyl-L-methionine + cis-19-cis-37-C56oyl-ACP <=> S-Adenosyl-homocysteine + H+ + cis-37-C57oyl-ACP (rxn13490; gapfilling)
S-Adenosyl-L-methionine + cis-37-C57oyl-ACP <=> S-Adenosyl-homocysteine + H+ + cis-37-C58oyl-ACP (rxn13491; gapfilling)
S-Adenosyl-L-methionine + cis-41-C57oyl-ACP <=> S-Adenosyl-homocysteine + H+ + cis-41-C58oyl-ACP (rxn13492; gapfilling)
S-Adenosyl-L-methionine + cis-39-C57oyl-ACP <=> S-Adenosyl-homocysteine + H+ + cis-39-C58oyl-ACP (rxn13493; gapfilling)
H2O + S-Adenosyl-L-methionine + cis-19-cis-37-C58oyl-ACP <=> S-Adenosyl-homocysteine + H+ + cis-37-C59oyl-ACP (rxn13494; gapfilling)
S-Adenosyl-L-methionine + cis-37-C59oyl-ACP <=> S-Adenosyl-homocysteine + H+ + cis-37-C60oyl-ACP (rxn13495; gapfilling)
NAD + CoA + R-Methylmalonate-semialdehyde <=> NADH + CO2 + Propionyl-CoA (rxn13496; gapfilling)
H2O + phosphatidyl-1D-myo-inositol-C160 <=> H+ + Inositol 1-phosphate + 1,2-Diacyl-sn-glycerol dihexadecanoyl (rxn13518; gapfilling)
H+ + alpha-meroacyl-1-mycolate + Polyprenyl-mannose <=> H2O + alpha-meroacyl-1-mycolate-ppm (rxn13520; gapfilling)
H+ + keto-meroacid-3-mycolate + Polyprenyl-mannose <=> H2O + keto-meroacid-3-mycolate-ppm (rxn13521; gapfilling)
H+ + alpha-meroacyl-3-mycolate + Polyprenyl-mannose <=> H2O + alpha-meroacyl-3-mycolate-ppm (rxn13522; gapfilling)
H+ + cis-cyclopropane-methoxy-meroacid-1-mycolate + Polyprenyl-mannose <=> H2O + cis-cyclopropane-methoxy-meroacid-1-mycolate-ppm (rxn13523; gapfilling)
H+ + Polyprenyl-mannose + trans-cyclopropane-methoxy-meroacid-1-mycolate <=> H2O + trans-cyclopropane-methoxy-meroacid-1-mycolate-ppm (rxn13524; gapfilling)
H+ + methoxy-meroacid-2-mycolate + Polyprenyl-mannose <=> H2O + methoxy-meroacid-2-mycolate-ppm (rxn13525; gapfilling)
H+ + methoxy-meroacid-3-mycolate + Polyprenyl-mannose <=> H2O + methoxy-meroacid-3-mycolate-ppm (rxn13526; gapfilling)
H+ + cis-cyclopropane-keto-meroacid-1-mycolate + Polyprenyl-mannose <=> H2O + cis-cyclopropane-keto-meroacid-1-mycolate-ppm (rxn13527; gapfilling)
H+ + Polyprenyl-mannose + trans-cyclopropane-keto-meroacid-1-mycolate <=> H2O + trans-cyclopropane-keto-meroacid-1-mycolate-ppm (rxn13528; gapfilling)
H+ + keto-meroacid-2-mycolate + Polyprenyl-mannose <=> H2O + keto-meroacid-2-mycolate-ppm (rxn13529; gapfilling)
GDP-mannose + DMAPP <=> GDP + Polyprenyl-mannose (rxn13530; gapfilling)
alpha1-trehalose-monomyclolate + cis-methoxy1-trehalose-monomyclolate <=> TRHL + trehalose-dimycolate--alpha-mycolate--methoxymycolate-tdm1 (rxn13533; gapfilling)
alpha1-trehalose-monomyclolate + trans-methoxy-1-trehalose-monomyclolate <=> TRHL + trehalose-dimycolate--alpha-mycolate--methoxymycolate-tdm2 (rxn13534; gapfilling)
alpha1-trehalose-monomyclolate + cis-keto1-trehalose-monomyclolate <=> TRHL + trehalose-dimycolate--alpha-mycolate--ketomycolate-tdm3 (rxn13535; gapfilling)
alpha1-trehalose-monomyclolate + trans-keto-1-trehalose-monomyclolate <=> TRHL + trehalose-dimycolate--alpha-mycolate--methoxymycolate-tdm4 (rxn13536; gapfilling)
TRHL + trehalose-dimycolate--alpha-mycolate--methoxymycolate-tdm1 + trehalose-dimycolate--alpha-mycolate--methoxymycolate-tdm2 <=> 2 H2O + tetramycolyl-hexaarabinoside--tdm1--tdm2-tre---Mtb (rxn13537; gapfilling)
TRHL + trehalose-dimycolate--alpha-mycolate--methoxymycolate-tdm1 + trehalose-dimycolate--alpha-mycolate--ketomycolate-tdm3 <=> 2 H2O + tetramycolyl-hexaarabinoside--tdm1--tdm3--tre---Mtb (rxn13538; gapfilling)
TRHL + trehalose-dimycolate--alpha-mycolate--methoxymycolate-tdm1 + trehalose-dimycolate--alpha-mycolate--methoxymycolate-tdm4 <=> 2 H2O + tetramycolyl-hexaarabinoside--tdm1--tdm4--tre---Mtb (rxn13539; gapfilling)
TRHL + trehalose-dimycolate--alpha-mycolate--methoxymycolate-tdm2 + trehalose-dimycolate--alpha-mycolate--ketomycolate-tdm3 <=> 2 H2O + tetramycolyl-hexaarabinoside--tdm2--tdm3--tre---Mtb (rxn13540; gapfilling)
TRHL + trehalose-dimycolate--alpha-mycolate--methoxymycolate-tdm2 + trehalose-dimycolate--alpha-mycolate--methoxymycolate-tdm4 <=> 2 H2O + tetramycolyl-hexaarabinoside--tdm2--tdm4--tre---Mtb (rxn13541; gapfilling)
TRHL + trehalose-dimycolate--alpha-mycolate--ketomycolate-tdm3 + trehalose-dimycolate--alpha-mycolate--methoxymycolate-tdm4 <=> 2 H2O + tetramycolyl-hexaarabinoside--tdm3--tdm4--tre---Mtb (rxn13542; gapfilling)
H2O + alpha1-trehalose-monomyclolate-phosphate <=> Phosphate + H+ + alpha1-trehalose-monomyclolate (rxn13549; gapfilling)
H2O + cis-methoxy1-trehalose-monomyclolate-phosphate <=> Phosphate + H+ + cis-methoxy1-trehalose-monomyclolate (rxn13550; gapfilling)
H2O + trans-methoxy-1-trehalose-monomyclolate-phosphate <=> Phosphate + H+ + trans-methoxy-1-trehalose-monomyclolate (rxn13551; gapfilling)
H2O + cis-keto1-trehalose-monomyclolate-phosphate <=> Phosphate + H+ + cis-keto1-trehalose-monomyclolate (rxn13552; gapfilling)
H2O + trans-keto-1-trehalose-monomyclolate-phosphate <=> Phosphate + H+ + trans-keto-1-trehalose-monomyclolate (rxn13553; gapfilling)
H+ + Trehalose 6-phosphate + alpha-meroacyl-1-mycolate-ppm <=> alpha1-trehalose-monomyclolate-phosphate + Polyprenyl-mannose (rxn13554; gapfilling)
H+ + Trehalose 6-phosphate + cis-cyclopropane-methoxy-meroacid-1-mycolate-ppm <=> cis-methoxy1-trehalose-monomyclolate-phosphate + Polyprenyl-mannose (rxn13555; gapfilling)
H+ + Trehalose 6-phosphate + trans-cyclopropane-methoxy-meroacid-1-mycolate-ppm <=> Polyprenyl-mannose + trans-methoxy-1-trehalose-monomyclolate-phosphate (rxn13556; gapfilling)
H+ + Trehalose 6-phosphate + cis-cyclopropane-keto-meroacid-1-mycolate-ppm <=> cis-keto1-trehalose-monomyclolate-phosphate + Polyprenyl-mannose (rxn13557; gapfilling)
H+ + Trehalose 6-phosphate + trans-cyclopropane-keto-meroacid-1-mycolate-ppm <=> Polyprenyl-mannose + trans-keto-1-trehalose-monomyclolate-phosphate (rxn13558; gapfilling)
H+ + Nitrite + 3 Ubiquinol-8 <=> 2 H2O + NH3 + 3 Ubiquinone-8 (rxn13647; gapfilling)
H+ + Nitrite + 3 Menaquinol 8 <=> 2 H2O + NH3 + 3 Menaquinone 8 (rxn13648; gapfilling)
H2O + 5'-Deoxyadenosine <=> Adenine + 5-Deoxy-D-ribose (rxn13649; gapfilling)
NAD + Isovaleryl-CoA <=> NADH + H+ + Dimethylacryloyl-CoA (rxn13659; gapfilling)
S-Adenosyl-L-methionine + 2dmmq7 <=> S-Adenosyl-homocysteine + H+ + Menaquinone 7 (rxn13661; gapfilling)
S-Adenosyl-L-methionine + Menaquinone 7 <=> S-Adenosyl-homocysteine + H+ + methylmenaquinone 7 (rxn13662; gapfilling)
6 NADPH + 6 H+ + 3 Malonyl-acyl-carrierprotein- + Iso-C7:0 ACP <=> 3 H2O + 6 NADP + 3 CO2 + 3 ACP + Iso-C13:0 ACP (rxn13666; gapfilling)
8 NADPH + 8 H+ + 4 Malonyl-acyl-carrierprotein- + Iso-C6:0 ACP <=> 4 H2O + 8 NADP + 4 CO2 + 4 ACP + Iso-C14:0 ACP (rxn13667; gapfilling)
8 NADPH + 8 H+ + 4 Malonyl-acyl-carrierprotein- + Iso-C7:0 ACP <=> 4 H2O + 8 NADP + 4 CO2 + 4 ACP + iso-C15:0 ACP (rxn13668; gapfilling)
10 NADPH + 10 H+ + 5 Malonyl-acyl-carrierprotein- + Fatty Acid (n-C5:0 ACP) <=> 5 H2O + 10 NADP + 5 CO2 + 5 ACP + pentadecanoyl-ACP (n-C15:0ACP) (rxn13669; gapfilling)
10 NADPH + 10 H+ + 5 Malonyl-acyl-carrierprotein- + Iso-C6:0 ACP <=> 5 H2O + 10 NADP + 5 CO2 + 5 ACP + Iso-C16:0 ACP (rxn13671; gapfilling)
10 NADPH + 10 H+ + 5 Malonyl-acyl-carrierprotein- + Iso-C7:0 ACP <=> 5 H2O + 10 NADP + 5 CO2 + 5 ACP + Iso-C17:0 ACP (rxn13672; gapfilling)
12 NADPH + 12 H+ + 6 Malonyl-acyl-carrierprotein- + Fatty Acid (n-C5:0 ACP) <=> 6 H2O + 12 NADP + 6 CO2 + 6 ACP + heptadecanoyl-ACP (n-C17:0ACP) (rxn13673; gapfilling)
S-Dihydroorotate + Menaquinone 7 <=> Orotate + mql7 (rxn13690; gapfilling)
S-Dihydroorotate + methylmenaquinone 7 <=> Orotate + methymenaquinol 7 (rxn13691; gapfilling)
Dodecanoyl-ACP + Kdo8N-lipid IV(A) <=> ACP + Kdo8N-lipid IV(A) with laurate (rxn13695; gapfilling)
Myristoyl-ACP + Kdo8N-lipid IV(A) with laurate <=> ACP + Kdo8N-lipid (A) (rxn13696; gapfilling)
Glycerol-3-phosphate + methylmenaquinone 7 <=> Glycerone-phosphate + methymenaquinol 7 (rxn13709; gapfilling)
Butyryl-CoA + 4-Hydroxybutanoate <=> Butyrate + 4-Hydroxybutyryl-CoA (rxn13713; gapfilling)
D-Lactate + Menaquinone 7 <=> Pyruvate + mql7 (rxn13717; gapfilling)
D-Lactate + methylmenaquinone 7 <=> Pyruvate + methymenaquinol 7 (rxn13718; gapfilling)
L-Lactate + Menaquinone 7 <=> Pyruvate + mql7 (rxn13719; gapfilling)
L-Lactate + methylmenaquinone 7 <=> Pyruvate + methymenaquinol 7 (rxn13720; gapfilling)
NADH + H+ + methylmenaquinone 7 <=> NAD + methymenaquinol 7 (rxn13728; gapfilling)
L-Aspartate + Menaquinone 7 <=> Iminoaspartate + mql7 (rxn13760; gapfilling)
L-Aspartate + methylmenaquinone 7 <=> Iminoaspartate + methymenaquinol 7 (rxn13761; gapfilling)
Isopentenyl phosphate <=> DMAP (rxn13773; gapfilling)
DMAP <=> Phosphate + Isoprene (rxn13774; gapfilling)
Formate + Oxidizedferredoxin <=> CO2 + H+ + Reducedferredoxin (rxn13775; gapfilling)
H2O + O2 + 1,3-Propanediamine <=> NH3 + H2O2 + H+ + 3-aminopropanaldehyde (rxn13786; gapfilling)
NADH + O2 + 2 H+ + phenazine-1-carboxylic acid <=> H2O + NAD + CO2 + 1-hydroxyphenazine (rxn13787; gapfilling)
H2O + NAD + 3-aminopropanaldehyde <=> NADH + H+ + beta-Alanine (rxn13795; gapfilling)
Pyridoxal phosphate + L-Glutamate <=> 2-Oxoglutarate + Pyridoxamine phosphate (rxn13803; gapfilling)
Undecaprenylphosphate + UDP-N-acetyl fucosamine <=> UMP + Fuc2NAc-PP-Undecaprenyl (rxn13833; gapfilling)
NAD + Palmitoyl-ACP <=> NADH + H+ + Hexadecenoyl-ACP (rxn13838; gapfilling)
2 H+ + R-3-hydroxypalmitoyl-acyl-carrierprotein- <=> H2O + Hexadecenoyl-ACP (rxn13840; gapfilling)
H+ + Anthranilate + 3-oxodecanoyl-acp <=> H2O + CO2 + ACP + 2-heptyl-4-quinolone (rxn13841; gapfilling)
HMA <=> H2O + Tetradecenoyl-ACP (rxn13846; gapfilling)
CoA + L-Threonine <=> Acetyl-CoA + Glycine + H2 (rxn13847; gapfilling)
NADH + 2 H+ + Tetradecenoyl-ACP <=> NAD + Myristoyl-ACP (rxn13850; gapfilling)
S-Adenosyl-L-methionine + 3-oxododecanoyl-acp <=> H+ + 5-Methylthioadenosine + ACP + N-(3-oxo-dodecanoyl)-L-homoserine lactone (rxn13855; gapfilling)
S-Adenosyl-L-methionine + Butyryl-ACP <=> H+ + 5-Methylthioadenosine + N-Butyryl-L-homoserine lactone + ACP (rxn13860; conditional)
ribose-5-phosphate <=> Formate + H+ + 3-4-dihydroxy-2-butanone4-phosphate (rxn13905; gapfilling)
H2O + FAD + Spermidine <=> 4-Aminobutanal + 1,3-Propanediamine + FADH2 (rxn13906; gapfilling)
Acetyl-ACP + UDP-N-acetyl-D-mannosamine (2NAc3N) acid <=> ACP + UDP-N-acetyl-D-manosamine (2NAc3NAc) acid (rxn13913; gapfilling)
O2 + FADH2 + 2-heptyl-4-quinolone <=> H2O + FAD + 2-heptyl-3-hydroxy-4-quinolone (rxn13925; gapfilling)
Cyanohydrin <=> HCN + R-CO-R' (rxn13959; gapfilling)
2 NADPH + 2 O2 + 2 H+ + L-Tyrosine <=> 3 H2O + 2 NADP + CO2 + (Z)-4-Hydroxyphenylacetaldehyde-oxime (rxn13966; conditional)
ATP + N-Acetyl-D-glucosamine <=> ADP + H+ + N-Acetyl-D-glucosamine1-phosphate (rxn13990; conditional)
H2O + NAD + L-Lysine <=> NADH + NH3 + H+ + Allysine (rxn14000; gapfilling)
Isopentenyldiphosphate + ditrans,pentacis-Octaprenyl diphosphate <=> PPi + ditrans,hexacis-Nonaprenyl diphosphate (rxn14011; conditional)
Isopentenyldiphosphate + Solanesyl diphosphate <=> PPi + all trans Decaprenyl diphosphate (rxn14012; conditional)
NADPH + O2 + H+ + 2 Flaviolin <=> 2 H2O + NADP + 3,3'-Biflaviolin (rxn14013; conditional)
  requires: biflaviolin synthase (EC 1.14.21.7)
Glycerol-3-phosphate + Q <=> Glycerone-phosphate + QH2 (rxn14017; conditional)
  requires: glycerol-3-phosphate dehydrogenase (EC 1.1.5.3)
2 NADP + Aniline + p-Amino-N,N-dimethylaniline <=> 2 NADPH + 2 H+ + Methyl yellow (rxn14023; conditional)
H2O + ADP-D-ribosyl-[dinitrogen reductase] <=> ADPribose + [Dinitrogen reductase] (rxn14034; conditional)
Amino acid + Aliphatic oxo acid <=> 2-Oxo acid + Homoamino acid (rxn14037; conditional)
Isopentenyldiphosphate + ditrans,tetracis-Heptaprenyl diphosphate <=> PPi + ditrans,pentacis-Octaprenyl diphosphate (rxn14040; conditional)
NADPH + O2 + H+ + 7alpha-Hydroxycholest-4-en-3-one <=> H2O + NADP + 4-Cholesten-7alpha,12alpha-diol-3-one (rxn14052; gapfilling)
NADP + L-Sorbosonate <=> NADPH + H+ + 2,5-diketo-D-gluconate (rxn14063; gapfilling)
NADPH + O2 + H+ + 2 Flaviolin <=> 2 H2O + NADP + 3,8'-Biflaviolin (rxn14083; conditional)
  requires: biflaviolin synthase (EC 1.14.21.7)
O2 + 2 o-Aminophenol <=> 2 H2O + 2 1,2-Benzoquinone monoimine (rxn14084; conditional)
  requires: o-aminophenol oxidase (EC 1.10.3.4)
H+ + Malonate + Acetyl-ACP <=> Acetate + Malonyl-acyl-carrierprotein- (rxn14087; conditional)
2 H2O + Geranylgeranyl diphosphate <=> PPi + Sclareol (rxn14096; conditional)
ADP + H+ + Sucrose <=> D-Fructose + ADPglucose (rxn14104; conditional)
NADPH + O2 + H+ + 3-Indoleacetaldoxime <=> H2O + NADP + IAOx N-oxide (rxn14107; gapfilling)
dTDP-4-oxo-2,6-dideoxy-D-glucose <=> dTDP-4-oxo-2,6-dideoxy-L-mannose (rxn14112; conditional)
FAD + GLCN <=> FADH2 + 2-Keto-D-gluconic acid (rxn14117; gapfilling)
Acetyl-CoA + Aniline <=> CoA + Acetanilide (rxn14131; gapfilling)
NADP + L-Idonate <=> NADPH + H+ + L-Sorbosonate (rxn14148; gapfilling)
NADP + GLCN <=> NADPH + H+ + 2-Keto-D-gluconic acid (rxn14160; gapfilling)
H2O + 2-Aminobut-2-enoate <=> NH3 + 2-Oxobutyrate (rxn14167; conditional)
H2O + Nitrite + 2 Cytochrome c3+ <=> H+ + 2 Cytochrome c2+ + Nitrate (rxn14173; conditional)
O2 + 2 Nitrite <=> 2 H+ + 2 Nitrate (rxn14184; gapfilling)
2 NADPH + 2 O2 + L-Phenylalanine + 2 H+ <=> 3 H2O + 2 NADP + CO2 + (Z)-Phenylacetaldehyde oxime (rxn14209; conditional)
ATP + 2-Keto-D-gluconic acid <=> ADP + H+ + 6-Phospho-2-dehydro-D-gluconate (rxn14220; gapfilling)
NADP + Hexadecanal <=> NADPH + H+ + Hexadecenal (rxn14226; gapfilling)
Glycerol-3-phosphate + Chinone <=> Glycerone-phosphate + Quinol (rxn14229; conditional)
  requires: glycerol-3-phosphate dehydrogenase (EC 1.1.5.3)
Acetyl-CoA + D-Alanine <=> CoA + 2-Amino-4-oxopentanoate (rxn14242; conditional)
H2O + Dehydroalanine <=> NH3 + Pyruvate (rxn14245; conditional)
Homocysteine <=> H+ + H2S + 2-Aminobut-2-enoate (rxn14246; conditional)
NADPH + O2 + H+ + L-Cysteine + (Z)-Phenylacetaldehyde oxime <=> 2 H2O + NADP + S-(Phenylacetothiohydroximoyl)-L-cysteine (rxn14259; gapfilling)
Tropine + Acyl-CoA <=> CoA + Tropine ester (rxn14268; conditional)
NADPH + H+ + dTDP-3,4-dioxo-2,6-dideoxy-D-glucose <=> NADP + dTDP-4-oxo-2,6-dideoxy-D-glucose (rxn14275; gapfilling)
NADP + 2-Keto-D-gluconic acid <=> NADPH + H+ + 2,5-diketo-D-gluconate (rxn14298; gapfilling)
NADH + H+ + 3-Sulfopyruvate <=> NAD + 3-Sulfolactate (rxn14302; conditional)
  requires: (R)-2-hydroxyacid dehydrogenase (EC 1.1.1.272)
dTDP-4-oxo-2,6-dideoxy-D-glucose <=> dTDP-4-oxo-2,6-dideoxy-L-glucose (rxn14314; gapfilling)
O2 + 2-Oxoglutarate + 5-Hydroxymethyluracil <=> H2O + CO2 + Succinate + 5-Formyluracil (rxn14323; conditional)
NADPH + O2 + H+ + L-Cysteine + (Z)-4-Hydroxyphenylacetaldehyde-oxime <=> 2 H2O + NADP + S-(Hydroxyphenylacetothiohydroximoyl)-L-cysteine (rxn14331; gapfilling)
Isopentenyldiphosphate + ditrans,dicis-Pentaprenyl diphosphate <=> PPi + ditrans,tricis-Hexaprenyl diphosphate (rxn14333; conditional)
Isopentenyldiphosphate + ditrans,tricis-Hexaprenyl diphosphate <=> PPi + ditrans,tetracis-Heptaprenyl diphosphate (rxn14334; conditional)
UDP-glucose + Thiohydroximate <=> UDP + H+ + Desulfoglucosinolate (rxn14355; conditional)
L-Methionine <=> MTTL + 2-Aminobut-2-enoate (rxn14359; conditional)
Nucleoside 5'-phosphate + 2-Deoxy-D-ribosyl-base <=> Deoxynucleoside 5'-phosphate + Nucleoside (rxn14373; gapfilling)
UDP-N-acetylglucosamine + Protein asparagine <=> UDP + H+ + 4-N-(N-Acetyl-D-glucosaminyl)-protein (rxn14380; conditional)
  requires: protein N-acetylglucosaminyltransferase (EC 2.4.1.94)
Glycerol-3-phosphate + Acyl-[acyl-carrier protein] => 1-Acyl-sn-glycerol 3-phosphate + ACP (rxn14401; gapfilling)
1-Acyl-sn-glycerol 3-phosphate + Acyl-[acyl-carrier protein] => 1,2-diacyl-sn-glycerol 3-phosphate + ACP (rxn14402; gapfilling)
H2O + NO + Cytochrome-C-red <=> H+ + Nitrite + Cytochrome-C-ox (rxn14428; gapfilling)
H2O + TRHL => 2 beta-D-Glucose (rxn15001; gapfilling)
2 1-O-Sinapoyl-beta-D-glucose <=> beta-D-Glucose + 1,2-Bis-O-sinapoyl-beta-D-glucoside (rxn15014; gapfilling)
2 1-O-Sinapoyl-beta-D-glucose <=> 1,2-Bis-O-sinapoyl-beta-D-glucoside + alpha-D-Glucose (rxn15015; gapfilling)
NAD + alpha-D-Glucose <=> NADH + H+ + Gluconolactone (rxn15024; gapfilling)
NADP + beta-D-Glucose <=> NADPH + H+ + D-Glucono-1,4-lactone (rxn15025; gapfilling)
NADP + alpha-D-Glucose <=> NADPH + H+ + D-Glucono-1,4-lactone (rxn15026; gapfilling)
O2 + beta-D-Glucose => H2O2 + 2-Dehydro-D-glucose (rxn15027; gapfilling)
O2 + alpha-D-Glucose => H2O2 + 2-Dehydro-D-glucose (rxn15028; gapfilling)
H2O + beta-D-Glucose 6-phosphate <=> Phosphate + beta-D-Glucose (rxn15029; gapfilling)
H2O + Glucose-1-phosphate <=> Phosphate + beta-D-Glucose (rxn15030; gapfilling)
beta-D-Glucose <=> D-Fructose (rxn15035; gapfilling)
H2O + 6-Acetyl-D-glucose => Acetate + H+ + beta-D-Glucose (rxn15036; gapfilling)
H2O + 6-Acetyl-D-glucose => Acetate + H+ + alpha-D-Glucose (rxn15037; gapfilling)
H2O + GDP-glucose => GDP + H+ + beta-D-Glucose (rxn15038; gapfilling)
H2O + GDP-glucose => GDP + H+ + alpha-D-Glucose (rxn15039; gapfilling)
Glucose-1-phosphate + Riboflavin <=> FMN + beta-D-Glucose (rxn15051; gapfilling)